Left side:
- 1-carboxybiuret [1-carboxybiuret(1−)]: CHEBI:142864; formula C3H4N3O4, charge -1; SMILES NC(=O)NC(=O)NC(=O)[O-]
- H(+) [hydron]: CHEBI:15378; formula H, charge 1; SMILES [H+]
Right side:
- biuret: CHEBI:18138; formula C2H5N3O2, charge 0; SMILES NC(=O)NC(N)=O
- CO2 [carbon dioxide]: CHEBI:16526; formula CO2, charge 0; SMILES O=C=O
Reaction SMILES (left to right): NC(=O)NC(=O)NC(=O)[O-].[H+]>>NC(=O)NC(N)=O.O=C=O
Status: approved, chemically balanced.

Literature: PMID:33172891, PMID:28345631, PMID:31181074, PMID:29523689

These participants make up RHEA:70355: 1-carboxybiuret + H(+) = biuret + CO2
Cross-references: MetaCyc RXN-20066; KEGG R12335
Comment: This reaction may occur spontaneously. RHEA:70355 part of RHEA:14641
